Kokusaginine
KEGG compound C10701
Also called: Furo(2,3-b)quinoline, 4,6,7-trimethoxy-

## Properties
  Formula: C14H13NO4
  Exact mass: 259.0845
  Mol weight: 259.2573

## Classification
  Phytochemical compounds > Alkaloids > Alkaloids derived from tryptophan and anthranilic acid > Quinoline alkaloids

## Cross-references
  CAS: 484-08-2
  PubChem: 12884
  ChEBI: 6142
  KNApSAcK: C00002177
  3DMET: B04073
  NIKKAJI: J12.541E
